Abcc2 mouse PMID:25145654
GO-CAM causal activity model. Organism: Mus musculus.

Steps, upstream to downstream:
1. activity of Abcc2 [mutant phenotype: PMID 25145654]
   is causally upstream of or within step 2 (response to mercury ion) [mutant phenotype: PMID 25145654]
2. response to mercury ion
   occurs in: proximal straight tubule [PMID 25145654]
3. activity of Abcc2 [mutant phenotype: PMID 25145654]
   is causally upstream of or within proximal tubule development [mutant phenotype: PMID 25145654]
4. activity of Abcc2 [mutant phenotype: PMID 25145654]
   is causally upstream of or within step 5 (mercury ion transport) [mutant phenotype: PMID 25145654]
5. mercury ion transport
   occurs in: renal tubule [PMID 25145654]
Other statements:
- Abcc2
- molecular_function
- proximal straight tubule
- response to mercury ion

Gene products: Abcc2